# Chemerin receptors
Class: G protein-coupled receptor

Members:
chemerin receptor 1: CMKLR1 (chemerin chemokine-like receptor 1)
chemerin receptor 2: CMKLR2 (chemerin chemokine-like receptor 2)